phosphopantothenate biosynthesis I

Organisms with evidence: Arabidopsis thaliana col, Datura inoxia, Escherichia coli K-12 substr. MG1655, Francisella tularensis tularensis SCHU S4, Hordeum vulgare, Lotus japonicus, Saccharomyces cerevisiae
Source: MetaCyc

Reaction steps:
1. a 5,10-methylenetetrahydrofolate + 3-methyl-2-oxobutanoate + H2O <=> 2-dehydropantoate + a tetrahydrofolate (EC 2.1.2.11; 3-CH3-2-OXOBUTANOATE-OH-CH3-XFER-RXN)
   enzyme: ketopantoate hydroxymethyltransferase [Arabidopsis thaliana], encoded by PANB1 (At2g46110); located in mitochondrion
   enzyme: 3-methyl-2-oxobutanoate hydroxymethyltransferase [Saccharomyces cerevisiae], encoded by ECM31 (YBR176W)
   enzyme: ketopantoate hydroxymethyltransferase, gene not recorded
   enzyme: 3-methyl-2-oxobutanoate hydroxymethyltransferase [Escherichia coli], encoded by panB (b0134); cofactors: Mg2+; inhibited by 5,6,7,8-tetrahydrofolate, D-valine, coenzyme A, formaldehyde, L-valine, isovalerate, pyruvate, 3-methyl-2-butanone, (R)-pantoate, (R)-pantothenate; located in cytosol
   enzyme: 3-methyl-2-oxobutanoate hydroxymethyltransferase [Arabidopsis thaliana], encoded by PANB2; located in mitochondrion
2. 2-dehydropantoate + NADPH + H+ => (R)-pantoate + NADP+ (EC 1.1.1.169; 2-DEHYDROPANTOATE-REDUCT-RXN)
   enzyme: 2-dehydropantoate 2-reductase [Escherichia coli], encoded by ilvC (b3774); located in cytosol
   enzyme: 2-dehydropantoate 2-reductase [Francisella tularensis], encoded by panG (Q5NF59)
   enzyme: 2-dehydropantoate 2-reductase [Escherichia coli], encoded by panE (b0425); inhibited by NADP+ (competitive), (R)-pantoate (noncompetitive); located in cytosol
3. β-alanine + (R)-pantoate + ATP => H+ + (R)-pantothenate + diphosphate + AMP (EC 6.3.2.1; PANTOATE-BETA-ALANINE-LIG-RXN)
   enzyme: pantoate:β-alanine ligase [Lotus japonicus], encoded by PANC (O24035); activated by palmitate; inhibited by (R)-pantoate (uncompetitive)
   enzyme: pantoate:β-alanine ligase [Arabidopsis thaliana], encoded by PANC (At5g48840); located in cytosol
   enzyme: pantoate β-alanine ligase [Saccharomyces cerevisiae], encoded by PAN6 (YIL145C)
   enzyme: pantothenate synthetase [Escherichia coli], encoded by panC (b0133); cofactors: K+, Mg2+; inhibited by 3,3-dimethyl-2-oxobutyric acid 5-(6-aminopurin-9-yl)-3,4-dihydroxytetrahydrofuran-2-ylmethyl ester (competitive); located in cytosol
4. (R)-pantothenate + ATP => H+ + (R)-4'-phosphopantothenate + ADP (EC 2.7.1.33; PANTOTHENATE-KIN-RXN)
   enzyme: pantothenate kinase [Escherichia coli], encoded by coaA (b3974); cofactors: Mg2+; inhibited by N-heptylpantothenamide (competitive), coenzyme A (competitive), N-pentylpantothenamide (competitive); located in cytosol
   enzyme: pantothenate kinase [Helicobacter pylori], encoded by coaX (HP_0862); located in cytosol
   enzyme: pantothenate kinase [Homo sapiens], encoded by PANK3 (Q9H999), PANK2 (Q9BZ23), PANK4 (Q9NVE7), PANK1 (Q8TE04)
   enzyme: pantothenate kinase [Arabidopsis thaliana], encoded by AtPANK2 (At4g32180), AtPANK1
   enzyme: pantothenate kinase, gene not recorded (protein pantothenate kinase 1)
   enzyme: pantothenate kinase [Saccharomyces cerevisiae], encoded by CAB1 (YDR531W)

Genes (19): PANB1, ECM31, panB, PANB2, ilvC, panG, panE, PANC, PAN6, panC, coaA, coaX, PANK3, PANK2, AtPANK2, PANK4, PANK1, CAB1, AtPANK1

Identifier: PANTO-PWY
Synonyms: vitamin B5 biosynthesis
Pathway class: Phosphopantothenate Biosynthesis
Part of: superpathway of coenzyme A biosynthesis I (bacteria)
Linked pathways: β-alanine -> β Alanine Biosynthesis; (R)-4'-phosphopantothenate -> coenzyme A biosynthesis I (bacteria); L-valine -> L-valine biosynthesis; (R)-4'-phosphopantothenate -> coenzyme A biosynthesis I (bacteria); 3-methyl-2-oxobutanoate -> L-valine biosynthesis
Expected taxonomic range: Fungi; Viridiplantae; Bacteria
References: PMID 11153265, 2193919, 19266201, 16232925, 11154694

Summary:
General Background

(R)-4'-phosphopantothenate is the universal precursor for the synthesis of the 4'-phosphopantetheine moiety of coenzyme A and acyl carrier protein. Only plants and microorganisms (including some eukaryotic microbes, such as Saccharomyces cerevisiae) can synthesize pantothenate de novo - animals require a dietary supplement. The enzymes of this pathway are therefore considered to be antimicrobial drug targets.

About This Pathway

The starting compound for pantothenate biosynthesis, 3-methyl-2-oxobutanoate, is derived from the L-valine biosynthesis pathway. The first committed step in the pathway is the transfer of a methyl group to 2-keto-isovalerate by 3-methyl-2-oxobutanoate hydroxymethyltransferase. The product of this reaction, 2-dehydropantoate, is subsequently reduced by 2-dehydropantoate 2-reductase to (R)-pantoate. The final step is the ATP hydrolysis-dependent condensation of L-pantoate with β-alanine to form (R)-pantothenate, which is catalyzed by pantothenate synthetase.

The enzymes of this pathway are not essential for viability of Escherichia coli K-12 grown on media supplemented with pantothenate, due to the presence of a transporter for pantothenate, PanF [PMID 2193919].

This pathway in Yeast

Three out of the four reactions involved in the conversion of 3-methyl-2-oxobutanoate to the common intermediate towards coenzyme A biosynthesis, i.e. (R)-4'-phosphopantothenate have been associated with enzymes in Saccharomyces cerevisiae. The second reaction in the pathway catalyzed by the 2-dehydropantoate 2-reductase in bacteria is still elusive for yeast and remains to be resolved. Utilizing genetic and biochemical approaches the functions of 3-methyl-2-oxobutanoate hydroxymethyltransferase [PMID 11154694, 16232925, 19266201], pantoate β-alanine ligase [PMID 11154694, 19266201] and pantothenate kinase [PMID 19266201] have been elucidated and emphasizes the general notion that the pathway sequences of (R)-4'-phosphopantothenate and coenzyme A biosynthesis are almost identical among the various kingdoms.

This Pathway in Plants

Feeding studies in Pisum sativum leaf discs support the existence of a similar biosynthesis pathway of pantothenate via pantoate: when fed with [14C]valine, the radiolabel was incorporated into α-oxoisovalerate, oxopantoate and pantoate [Jones94]. A number of enzymes involved in pantothenate biosynthesis have been characterized from different plants, including the enzyme catalyzing the last step of the pathway: pantothenate synthetase. This enzyme catalyzes the formation of pantothenate from pantoate and β-alanine. The origin of plant β-alanine is uncertain but appears to be different from that of bacteria which synthesize it from L-aspartate. Instead plants seem to produce β-alanine from a variety of other sources, like polyamines, uracil and propionate (see β-alanine biosynthesis II) [Raman04].
